RHEA:58392: 4-amino-3-(all-trans-hexaprenyl)benzoate + 2 reduced [2Fe-2S]-[ferredoxin] + O2 + 2 H(+) = 4-amino-5-hydroxy-3-(all-trans-hexaprenyl)benzoate + 2 oxidized [2Fe-2S]-[ferredoxin] + H2O

Left side:
- 4-amino-3-(all-trans-hexaprenyl)benzoate [4-amino-3-all-trans-hexaprenylbenzoate]: CHEBI:142618; formula C37H54NO2, charge -1; SMILES CC(C)=CCC/C(C)=C/CC/C(C)=C/CC/C(C)=C/CC/C(C)=C/CC/C(C)=C/Cc1cc(C(=O)[O-])ccc1N
- O2 [dioxygen]: CHEBI:15379; formula O2, charge 0; SMILES O=O
- 2 x reduced [2Fe-2S]-[ferredoxin]: GENERIC:10001; reactive part [2Fe-2S](1+) (CHEBI:33738)
- 2 x H(+) [hydron]: CHEBI:15378; formula H, charge 1; SMILES [H+]
Right side:
- 4-amino-5-hydroxy-3-(all-trans-hexaprenyl)benzoate [4-amino-5-hydroxy-3-all-trans-hexaprenylbenzoate]: CHEBI:142619; formula C37H54NO3, charge -1; SMILES CC(C)=CCC/C(C)=C/CC/C(C)=C/CC/C(C)=C/CC/C(C)=C/CC/C(C)=C/Cc1cc(C(=O)[O-])cc(O)c1N
- H2O [water]: CHEBI:15377; formula H2O, charge 0; SMILES O
- 2 x oxidized [2Fe-2S]-[ferredoxin]: GENERIC:10000; reactive part [2Fe-2S](2+) (CHEBI:33737)
Reaction SMILES (left to right): CC(C)=CCC/C(C)=C/CC/C(C)=C/CC/C(C)=C/CC/C(C)=C/CC/C(C)=C/CC1=CC(C(=O)[O-])=CC=C1N.S1[Fe]S[Fe+]1.S1[Fe]S[Fe+]1.O=O.[H+].[H+]>>CC(C)=CCC/C(C)=C/CC/C(C)=C/CC/C(C)=C/CC/C(C)=C/CC/C(C)=C/CC1=CC(C(=O)[O-])=CC(O)=C1N.S1[Fe+]S[Fe+]1.S1[Fe+]S[Fe+]1.[H]O[H]
Status: approved, chemically balanced.
Cross-references: MetaCyc RXN-14292

Enzymes curated in Swiss-Prot (1 proteins, 1 organisms):
- Saccharomyces cerevisiae (strain ATCC 204508 / S288c) (Baker's yeast): COQ6, Ubiquinone biosynthesis monooxygenase COQ6, mitochondrial (P53318; experimental; PMID:26260787)

Literature: PMID:26260787, PMID:21944752
